Organism: Homo sapiens
Category: Drug Action

## Compounds and other labels in the diagram
Kinetin

Pathway: Kinetin Drug Metabolism Action Pathway (PW146357)